LPS lipid A biosynthesis in Sinorhizobium fredii (strain NBRC 101917 / NGR234)

Class: Bacterial outer membrane biogenesis

Member: Bifunctional protein GlmU, gene glmU (NGR_c14640), UniProt C3MCF7, EC 2.7.7.23, 2.3.1.157
  alpha-D-glucosamine 1-phosphate + acetyl-CoA = N-acetyl-alpha-D-glucosamine 1-phosphate + CoA + H(+) [RHEA:13725]
  N-acetyl-alpha-D-glucosamine 1-phosphate + UTP + H(+) = UDP-N-acetyl-alpha-D-glucosamine + diphosphate [RHEA:13509]
  Cofactors: Mg(2+)
  Location: Cytoplasm
  Evidence for the pathway: by sequence model
Member: UDP-3-O-acylglucosamine N-acyltransferase, gene lpxD (NGR_c13420), UniProt C3MBR0, EC 2.3.1.191
  a UDP-3-O-[(3R)-3-hydroxyacyl]-alpha-D-glucosamine + a (3R)-hydroxyacyl-[ACP] = a UDP-2-N,3-O-bis[(3R)-3-hydroxyacyl]-alpha-D-glucosamine + holo-[ACP] + H(+) [RHEA:53836]
  Function: Catalyzes the N-acylation of UDP-3-O-acylglucosamine using 3-hydroxyacyl-ACP as the acyl donor. Is involved in the biosynthesis of lipid A, a phosphorylated glycolipid that anchors the lipopolysaccharide to the outer membrane of the cell.
  Evidence for the pathway: by sequence model
